FGG
Type: protein
Organism: Homo sapiens
Identifier: P02679
Protein name: Fibrinogen gamma chain

Curated causal relations that act on it:
- AIIB/b3 integrin (complex: ITGB3, ITGA2B) up-regulates the activity of FGG by binding.
  Evidence (PMID 16418530; Homo sapiens, blood platelet): In response to agonist stimulation, the αIIbβ3 integrin on platelets is converted to an active conformation that binds fibrinogen and mediates platelet aggregation.
- MMP13 (Collagenase 3) destabilizes FGG by cleavage at Tyr27 (LSSTCVAyVATRDNC).
  Evidence (PMID 10930399; in vitro): Matrix metalloproteinases collagenase-2, macrophage elastase, collagenase-3, and membrane type 1-matrix metalloproteinase impair clotting by degradation of fibrinogen and factor XII  We have now investigated the role of collagenase-2 (MMP-8), macrophage elastase (MMP-12), collagenase-3 (MMP-13), and membrane type 1-matrix metalloproteinase (MT1-MMP, MMP-14) in the degradation of fibrinogen and Factor XII of the plasma clotting system. MMP-13 27YVATRDN g-chain  20ADSGEGD a-chain  124RNSVDXLNXN b-chain  442LRTGKEKV a-chain
- MMP14 (Matrix metalloproteinase-14) destabilizes FGG by cleavage at Tyr27 (LSSTCVAyVATRDNC), Ile105 (ESSKPNMiDAATLKS), Leu92 (QLIKAIQlTYNPDES).
  Evidence (PMID 10930399; in vitro): Matrix metalloproteinases collagenase-2, macrophage elastase, collagenase-3, and membrane type 1-matrix metalloproteinase impair clotting by degradation of fibrinogen and factor XII  We have now investigated the role of collagenase-2 (MMP-8), macrophage elastase (MMP-12), collagenase-3 (MMP-13), and membrane type 1-matrix metalloproteinase (MT1-MMP, MMP-14) in the degradation of fibrinogen and Factor XII of the plasma clotting system. MMP-14 27YVATRDN g-chain  105XDAATLKSR g-chain   92LTYNPDES g-chain  105LTTNIXEXL a-chain 433LVTSKGDKE a-chain  117FXSANNRD a-chain